acl-12, Protein ACL-12 (Caenorhabditis elegans)

Lipid-related gene in the LIPID MAPS Proteome Database (LMP007891). Gene ID 181001. UniProt Q11087.

Synonyms: CELE_C01C10.3
Alternate names: Protein ACL-12
EC Number: 2.3.1.51
Catalytic Activity: Acyl-CoA + 1-acyl-sn-glycerol 3-phosphate = CoA + 1,2-diacyl-sn-glycerol 3-phosphate.
Function: Converts lysophosphatidic acid (LPA) into phosphatidic acid by incorporating an acyl moiety at the sn-2 position of the glycerol backbone. {ECO:0000250}.
Pathway: Phospholipid metabolism; CDP-diacylglycerol biosynthesis; CDP-diacylglycerol from sn-glycerol 3-phosphate: step 2/3.
Similarity: Belongs to the 1-acyl-sn-glycerol-3-phosphate acyltransferase family. {ECO:0000305}.
Subcellular Location: Membrane {ECO:0000305}; Multi-pass membrane protein {ECO:0000305}.
Reactome pathways: Acyl chain remodelling of PG; Glycerophospholipid biosynthesis; Metabolism of lipids and lipoproteins; Phospholipid metabolism
GO function: 1-acylglycerol-3-phosphate O-acyltransferase activity (IEA)
GO process: CDP-diacylglycerol biosynthetic process (IEA)
GO component: integral component of membrane (IEA)
Domains: Phospholipid/glycerol acyltransferase